Organism: Homo sapiens

Regulation collected from pathway and interaction resources:
AR (Androgen receptor) regulates transcription of [this gene product] [HTRIdb; PMID 20610535]
GATA1 (Erythroid transcription factor) induces transcription of [this gene product] [ORegAnno, DoRothEA confidence D; PMID 22951020]

Intercellular roles and location: cell surface, ion channel, plasma membrane, transmembrane, transporter

Target: ASIC4
Identifier: Q96FT7
Protein name: Acid-sensing ion channel 4